# long-chain-aldehyde:NAD+ oxidoreductase (acyl-[acyl-carrier protein]-forming)
KEGG reaction R09484

Equation:
Long-chain aldehyde + Acyl-carrier protein + NAD+ <=> Long-chain acyl-[acyl-carrier protein] + NADH + H+

Compounds:
  NAD+ (C00003, C21H28N7O14P2)
  NADH (C00004, C21H29N7O14P2)
  H+ (C00080, H)
  Acyl-carrier protein (C00229, HSR)
  Long-chain aldehyde (C00609, C3H5OR)
  Long-chain acyl-[acyl-carrier protein] (C20683, C3H4OSR2)

Substrate-product pairs:
  NAD+ / NADH (RC00001)
  Acyl-carrier protein / Long-chain acyl-[acyl-carrier protein] (RC00039)
  Long-chain aldehyde / Long-chain acyl-[acyl-carrier protein] (RC00184)

Enzymes:
  long-chain acyl-[acyl-carrier-protein] reductase (EC 1.2.1.80)

Cross-references:
  RHEA: 54183
